EC 1.14.13.177: fumitremorgin C monooxygenase (BRENDA)
Class: Oxidoreductases > Acting on paired donors, with incorporation or reduction of molecular oxygen > With NADH or NADPH as one donor, and incorporation of one atom of oxygen into the other donor
transferred to EC 1.14.14.119